Bradykinin system, hyperactivated leads to Increased, secretion of proinflammatory mediators
Key event relationship 2353, AOP-Wiki
Upstream event: Bradykinin system, hyperactivated
Downstream event: Increased, secretion of proinflammatory mediators

Taxa (evidence): human (high)

Part of:
- Decreased fibrinolysis and activated bradykinin system leading to hyperinflammation (AOP 392)

Description:
Bradykinin (BK) plays an important role in the kinin-kallikrein system (KKS) as a regulator of blood pressure and can induce vasodilation, increase blood flow, as well as hypotension. BK is also an important part of the inflammatory process after injury, induces pain stimulation, and increases vascular permeability (Maas, 10.1007/s12016-016-8540-0).
The bradykinin system gets activated through various methods, including nanoparticles and SARS-COV-2 via the contact activation system (Maas, 10.1007/s12016-016-8540-0, Ekdahl doi: 10.1080/14686996.2019.1625721). Activation of the bradykinin system leads to increase of proinflammatory mediators due to increased production of proinflammatory mediator bradykinin(https://doi.org/10.1161/01.CIR.95.5.1115) as well as upregulating bradykinin receptor 1 (BDKRB1) and 2(BDKRB2), leading to induction of proinflammatory mediators such as IL-2, IL-6 and IL-8 (https://doi.org/10.1165/rcmb.2002-0040OC) and the activation of the NFKb pathway leading to production of proinflammatory mediators TNF and IL1(https://www.ncbi.nlm.nih.gov/pmc/articles/PMC507648/).

Biological plausibility:
Bradykinin (BK) system activation causes increased production of bradykinin. Bradykinin has been established as a potent proinflammatory mediator due to bradykinin’s role in inflammation. BK acts as a vasodilator, increases vascular permeability, and stimulates prostaglandin synthesis(https://www.ncbi.nlm.nih.gov/books/NBK537187/).
Bradykinin can also induce proinflammatory cytokine production such as TNF, IL2, IL6, and IL8 through stimulation of ERK1/2 and p38 MAPK pathways, causing inflammation and leading to an increase in proinflammatory mediators (https://www.frontiersin.org/articles/10.3389/fphar.2020.01278/full).

Empirical evidence:
stressor | species | study type | dose | KE upstream (bradykinin activation) | KE down stream (proinflammatory mediator increase) | description | reference
bradykinin | airway smooth muscle cells | in vivo | 1 micro-meter BK for 0 to 24 h | | Bradykinin significantly increased IL-6, greater dose of BK, greater IL6 levels . BK-induced IL-6 expression may be regulated by p38 MAPK and ERK1/2 pathways. | Study of airway smooth muscle cells that shows how Bradykinin induces IL6 production. bradykinin -> IL6 | Huang et al, 2002. doi: https://doi.org/10.1165/rcmb.2002-0040OC
bradykinin | human lung tissue | in vivo | 0, 0.1, 1, 10, 100, and 1000 nM of Bradykinin | | IL6 and IL8 production increased as BK dose increased. Use of bradykinin receptor antagonists caused IL6 and IL8 levels to decrease. Phosphorylation of p38 MAPK and ERK1/2 were rapidly induced as a result of BK stimulation. | Study indicating how Bradykinin stimulates IL-6 and IL-8 production by human lung fibroblasts through ERK- and p38 MAPK-dependent mechanisms. Bradykinin -> ERK/p38 MAPK -> IL-6/IL-8 | Hayashi et al. 2000. doi: 10.1034/j.1399-3003.2000.016003452.x.
bradykinin | human lung fibroblast cell line WI-38 | in vivo | 1, 10, 100, 1000 nM of Bradykinin | | Bradykinin sharply increases production of proinflammatory cytokine IL1-B and activates transcription factor NFK-B. | Stimulation of human lung fibroblast cell line WI-38 with Bradykinin led to increased levels of proinflammatory cytokines interleukin 1-beta and activation of NFKB. Bradykinin -> IL-1B/NFKB | Pan et al, 1996. doi: 10.1172/JCI119009
| | | | | | A review of studies establishes how bradykinin plays a prominent role in inflammation as a potent proinflammatory agent. Bradykinin is a vasodilator which widens blood vessels, which allows fluid to leak from the vessel into tissues, increasing inflammation. Bradykinin -> proinflammatory mediator | Hornig et al. 1997. doi: https://doi.org/10.1161/01.CIR.95.5.1115
| | | | | | A review article establishing bradykinin as a proinflammatory mediator because bradykinin causes increased vasodilation and vascular permeability, leading to the induction of inflammation and inflammatory cytokines Bradykinin -> proinflammatory mediator -> cytokines | Goilas et al. 2007. https://www.ncbi.nlm.nih.gov/pmc/articles/PMC2658795
| | | | | | Bradykinin-induced B2R signals generate IL-6 and the activation of B1R or B2R can result in Substance P(SP) production with both IL-6 and SP participating in the recruitment of neutrophils and the activation of JAK2 cell signals. Bradykinin -> B2R signalling -> IL-6 -> B1R/B2R -> SP -> neutrophils/JAK2 | Curran et al, 2020. https://doi.org/10.3389/fphar.2020.01278
SARS-COV-2 | human | in vivo | 9 BAL samples of critically ill COVID-19 patients and 40 control | Expression of kininogen and kallikreins expressed in COVID-19 BAL, but not control samples. Bradykinin receptors BKB2R and BKB1R are expressed 207 and 2945 fold higher in COVID-19 samples than the control samples | proinflammatory cytokine IL2 highly upregulated in COVID-19 BAL samples compared to control, IL2 is induced by BK in the lung, causing vascular leakage | Proinflammatory cytokine IL2 was found highly upregulated in symptomatic but not asymptomatic COVID-19 patients and is upregulated (21 fold) in the BAL samples compared to controls. This cytokine is induced by BK in the lung, and causes vascular leakage syndrome (VLS), which appears to be mediated through CD44. Bradykinin -> IL-2 -> CD44 -> vascular leakage syndrome | Garvin et al, 2020. doi: 10.7554/eLife.59177
| | | | | | | https://pubmed.ncbi.nlm.nih.gov/23361105/

References:
-
Bernard, I. Limonta, D. Mahal, L. Hobman, T. Endothelium Infection and Dysregulation by SARS-CoV-2: Evidence and Caveats in COVID-19. Viruses 2021, 13(1), 29; https://doi.org/10.3390/v13010029
-
Curran, C. Rivera, D. Kopp, J. Covid-19 usurps host regulatory networks. Frontiers. Pharmacol., 14 August 2020 | https://doi.org/10.3389/fphar.2020.01278
-
Hayashi R, et al. Bradykinin stimulates IL-6 and IL-8 production by human lung fibroblasts through ERK- and p38 MAPK-dependent mechanisms. Eur Respir J. 2000 Sep;16(3):452-8. doi: 10.1034/j.1399-3003.2000.016003452.
-
Hornig B., Kohler C., and Drexler H.. Role of Bradykinin in Mediating Vascular Effects of Angiotensin-Converting Enzyme Inhibitors in Humans. Circulation. 4 Mar 1997. Circulation. 1997;95:1115–1118. https://doi.org/10.1161/01.CIR.95.5.111
-
Huang, C. Tliba, O. Panettieri, R., Amrani, Y. Bradykinin Induces Interleukin-6 Production in Human Airway Smooth Muscle Cells. American Journal of Respiratory Cell and Molecular Biology. 2002. Vol 28, issue 3; doi:https://doi.org/10.1165/rcmb.2002-0040OC
-
Garvin, M. et al. A mechanistic model and therapeutic interventions for COVID-19 involving a RAS-mediated bradykinin storm. eLife 2020;9:e59177 DOI: 10.7554/eLife.59177
-
Golias Ch, Charalabopoulos A, Stagikas D, Charalabopoulos K, Batistatou A. The kinin system--bradykinin: biological effects and clinical implications. Multiple role of the kinin system--bradykinin. Hippokratia. 2007;11(3):124-128.
-
Pan ZK, Zuraw BL, Lung CC, Prossnitz ER, Browning DD, Ye RD. Bradykinin stimulates NF-kappaB activation and interleukin 1beta gene expression in cultured human fibroblasts. J Clin Invest. 1996;98(9):2042-2049. doi:10.1172/JCI119009
-
Pirahanchi Y, Sharma S. Physiology, Bradykinin. [Updated 2020 Aug 31]. In: StatPearls [Internet]. Treasure Island (FL): StatPearls Publishing; 2021 Jan-. Available from: https://www.ncbi.nlm.nih.gov/books/NBK537187/